Pathway: L-homocysteine biosynthesis
Organism: Plasmodium yoelii yoelii

Class: Amino-acid biosynthesis

Sub-pathway: L-homocysteine from S-adenosyl-L-homocysteine
Step 1 of 1: Adenosylhomocysteinase, gene PY02893, UniProt Q7RKK8, EC 3.13.2.1
  S-adenosyl-L-homocysteine + H2O = L-homocysteine + adenosine [RHEA:21708]
  Cofactors: NAD(+)
